A muscle cell and the proteins linked to protein turnover and quality control
Molecular and Cellular Basis of Genetically Inherited Skeletal Muscle Disorders. James J. Dowling, et al. Nat Rev Mol Cell Biol. ;22(11):713-732. PMC9686310, F6

b | Skeletal muscle mass is maintained by the balance of protein synthesis and protein degradation. b | Disruptions in chaperone surveillance, the ubiquitin proteasome system and the autophago-lysosomal pathway lead to pathologic changes in skeletal muscle that include myofibrillar disruption, inclusion bodies, protein aggregates and vacuolation.

Automatic matches of the figure's words to Homo sapiens gene names (unchecked): SIL1, DNAJB6, BAG3, TRIM32, LAMP2, VMA21, EPG5, SQSTM1
Automatic matches of the figure's words to Mus musculus gene names (unchecked): Sil1, Dnajb6, Bag3, Trim32, Lamp2, Vma21, Epg5, Sqstm1
